Tetrabromobisphenol A: biotransformation pathway (enviPath, EAWAG-BBD)

3,3`,5,5`-Tetrabromobisphenol A (TBP) is a chemical used in industry as a flame retardant treatment for paper and textiles as well as an additive during the manufacture of plastics, polymers and circuit boards. TBP is not believed to be carcinogenic or mutagenic to humans. However, TBP is toxic to life in aquatic envioronments and has a 50% lethal dose for fish of 0.4 or 0.54 mg/L and 50% effective concentration of 0.96 mg/L for Daphnia magna. A report on TBA and its derivatives has been produced by the International Programme on Chemical Safety. TBP is nonvolatile and is not mobile in the soil partially because TBP is insoluble in water (<1 mg/liter) at a pH of 7.0. In soils with increased pH levels the solubility of TBP is significantly increased and can leach into and contaminate groundwater below contaminated soil. This pathway is based on [http://www.ncbi.nlm.nih.gov/pubmed/10831413|Ronen and Abeliovich, 2000] and [http://www.ncbi.nlm.nih.gov/pubmed/14669869|Arbeli and Ronen, 2003].